Candidate Homo sapiens genes, from OCR of the figure and alias matching: GRB2, CBL, SRC, GRP, UNK, BAD, ATM, MYC, BAX, MAX, CYCS, RBL1, BID, NLK, SUFU, FADD, NCSTN, CD2, DAO, CRK, ATR, CRB2, GER, F8, HIPK2, JUN, STK36, TG

Caption: C5065 DFT1 cells were treated with imiquimod at 60 μg/ml for 24 h. The transcriptome of treated and untreated cells was analysed by RNA-seq and IPA was used to predict canonical pathways regulated by imiquimod treatment. The canonical pathway most significantly associated with genes regulated by imiquimod treatment is shown. Up-regulated genes are coloured red and down-regulated genes are coloured blue.
Paper: Transcriptome and proteome profiling reveals stress-induced expression signatures of imiquimod-treated Tasmanian devil facial tumor disease (DFTD) cells. Amanda L. Patchett, et al. Oncotarget. 2018 Mar 23;9(22):15895-15914. PMC5882306, Figure 4
Pathway figure: Transcriptome and proteome profiling reveals stress-induced expression signatures of imiquimod-treated Tasmanian devil facial tumor disease (DFTD) cells
